Pyroptosis leads to Activation of inflammation pathway
Key event relationship 3755, AOP-Wiki
Upstream event: Pyroptosis
Downstream event: Activation of inflammation pathway

Part of:
- Co-exposure to microplastics and cadmium leading to progression from NAFLD to liver tumorigenesis (AOP 638)